An enzyme class
Reactions measured:
- ATP + Protein <-> ADP + Phosphoprotein
- ATP + Protein tyrosine <-> ADP + Protein tyrosine phosphate
- ATP + Protamine <-> ADP + O-Phosphoprotamine
- ATP + Fragmin-actin complex <-> ADP + Phospho-fragmin-actin complex
- ATP + p65 <-> ADP + p65 phosphorylated
- ATP + Sox-AKT-tide peptide <-> ADP + phosphorylated Sox-AKT-tide peptide
- ATP + GSKalpha peptide <-> ADP + phosphorylated GSKalpha peptide
- ATP + Gly-Arg-Pro-Arg-Thr-Ser-Ser-Phe-Ala-Glu-Gly <-> ADP + Gly-Arg-Pro-Arg-Thr-Ser-Ser-phosphate-Phe-Ala-Glu-Gly
- ATP + Arg-Pro-Arg-Thr-Ser-Ser-Phe-Ala <-> ADP + Arg-Pro-Arg-Thr-Ser-Ser-phosphate-Phe-Ala
- ATP + Gly-Arg-Pro-Arg-Thr-Ser-Ser-Phe <-> ADP + Gly-Arg-Pro-Arg-Thr-Ser-Ser-phosphate-Phe
- ATP + Arg-Pro-Arg-Thr-Ser-Ser-Phe <-> ADP + Arg-Pro-Arg-Thr-Ser-Ser-phosphate-Phe
- ATP + Arg-Pro-Arg-Thr-Ser-Thr-Phe <-> ADP + Arg-Pro-Arg-Thr-Ser-Thr-phosphate-Phe
- ATP + Arg-Pro-Arg-Thr-Ser-Ser-Leu <-> ADP + Arg-Pro-Arg-Thr-Ser-Ser-phosphate-Leu
- ATP + Arg-Pro-Arg-Thr-Ser-Ser-Val <-> ADP + Arg-Pro-Arg-Thr-Ser-Ser-phosphate-Val
- ATP + Arg-Pro-Arg-Thr-Ser-Ser-Ala <-> ADP + Arg-Pro-Arg-Thr-Ser-Ser-phosphate-Ala
- ATP + Arg-Pro-Arg-Thr-Ser-Ser-Lys <-> ADP + Arg-Pro-Arg-Thr-Ser-Ser-phosphate-Lys
- ATP + Arg-Pro-Arg-Ala-Ser-Ser-Phe <-> ADP + Arg-Pro-Arg-Ala-Ser-Ser-phosphate-Phe
- ATP + Arg-Pro-Arg-Gly-Ser-Ser-Phe <-> ADP + Arg-Pro-Arg-Gly-Ser-Ser-phosphate-Phe
- ATP + Arg-Pro-Arg-Val-Ser-Ser-Phe <-> ADP + Arg-Pro-Arg-Val-Ser-Ser-phosphate-Phe
- ATP + Arg-Pro-Arg-Thr-Ala-Ser-Phe <-> ADP + Arg-Pro-Arg-Thr-Ala-Ser-phosphate-Phe
- ATP + Arg-Pro-Arg-Thr-Gly-Ser-Phe <-> ADP + Arg-Pro-Arg-Thr-Gly-Ser-phosphate-Phe
- ATP + Arg-Pro-Arg-Thr-Val-Ser-Phe <-> ADP + Arg-Pro-Arg-Thr-Val-Ser-phosphate-Phe
- ATP + Arg-Pro-Arg-Thr-Asn-Ser-Phe <-> ADP + Arg-Pro-Arg-Thr-Asn-Ser-phosphate-Phe
- ATP + Arg-Pro-Arg-Ala-Ala-Ser-Phe <-> ADP + Arg-Pro-Arg-Ala-Ala-Ser-phosphate-Phe
- ATP + Arg-Pro-Arg-Gly-Gly-Ser-Phe <-> ADP + Arg-Pro-Arg-Gly-Gly-Ser-phosphate-Phe
- ATP + Arg-Pro-Arg-Gly-Ala-Ser-Phe <-> ADP + Arg-Pro-Arg-Gly-Ala-Ser-phosphate-Phe
- ATP + Arg-Pro-Arg-Ala-Gly-Ser-Phe <-> ADP + Arg-Pro-Arg-Ala-Gly-Ser-phosphate-Phe
- ATP + Arg-Pro-Arg-Ala-Ala-Thr-Phe <-> ADP + Arg-Pro-Arg-Ala-Ala-Thr-phosphate-Phe
- ATP + Lys-Lys-Lys-Asn-Arg-Thr-Leu-Ser-Val-Ala <-> ADP + Lys-Lys-Lys-Asn-Arg-Thr-Leu-Ser-phosphate-Val-Ala
- ATP + Lys-Lys-Arg-Asn-Arg-Thr-Leu-Ser-Val-Ala <-> ADP + Lys-Lys-Arg-Asn-Arg-Thr-Leu-Ser-phosphate-Val-Ala
- ATP + Lys-Lys-Arg-Asn-Arg-Thr-Leu-Ser-Val <-> ADP + Lys-Lys-Arg-Asn-Arg-Thr-Leu-Ser-phosphate-Val
- ATP + Arg-Ile-Arg-Thr-Gln-Ser-Phe-Ser-Leu-Gln-Glu-Arg-Gln-Leu-Arg-Gly <-> ADP + Arg-Ile-Arg-Thr-Gln-Ser-phosphate-Phe-Ser-Leu-Gln-Glu-Arg-Gln-Leu-Arg-Gly
- ATP + CD98 <-> ADP + CD98 phosphorylated
- ATP + cdc2k <-> ADP + cdc2k-P
- ATP + alpha-Casein <-> ADP + phosphorylated alpha-Casein
- ATP + PER2 peptide <-> ADP + phosphorylated PER2 peptide
- ATP + Myosin <-> ADP + Myosin phosphate
- ATP + Myosin light chain <-> ADP + Myosin light chain phosphate
- Trinitrophenyl-ATP + CASK CaM-kinase domain <-> Trinitrophenyl-ATP-CASK CaM-kinase domain complex
- ATP + CASK CaM-kinase domain <-> ADP + phosporylated CASK CaM-kinase domain
- ATP + Neurexin-1 <-> ADP + phosporylated Neurexin-1
- Phosphate + S6K1 <-> H2O + S6K1p
- ATP + Peptide <-> ADP + Phosphopeptide
- ATP + Myelin basic protein <-> ADP + phosphorylated Myelin basic protein
- ATP + Kemptide <-> ADP + Phosphokemptide
- ATP + XA21K intracellular domain <-> ADP + phosphorylated XA21K intracellular domain
- Calmodulin + CRCK1 <-> Enzyme-ligand complex
- ATP + CRCK1 <-> ADP + phosphorylated CRCK1
- ATP + EmbR <-> ADP + phosphorylated EmbR
- ATP + DacB1 <-> ADP + phosphorylated DacB1
- ATP + Rv0681 <-> ADP + phosphorylated Rv0681
- ATP + GarA <-> ADP + phosphorylated GarA
- ATP + L-Threonyl-AtSERK1 <-> ADP + O-Phospho-L-threonyl-AtSERK1
- ATP + SpoIIAA <-> ADP + SpoIIAA-phosphorylated
- ATP + Ser/Thr peptide <-> ADP + phosphorylated Ser/Thr peptide
- ATP + NFAT3 <-> ADP + phosphorylated NFAT3
- Calmodulin + AtCRK1 <-> Enzyme-ligand complex
- ATP + Histone <-> ADP + phosphorylated Histone
- ATP + Syntide-2 <-> ADP + phosphorylated Syntide-2

EC 2.7.11.1, non-specific serine/threonine protein kinase (SABIO-RK enzyme)
Other names: casein kinase 2; casein kinase I; casein kinase II; ATP:protein phosphotransferase (non-specific); A-kinase; AP50 kinase; ATP-protein transphosphorylase; calcium-dependent protein kinase C; calcium/phospholipid-dependent protein kinase; cAMP-dependent protein kinase; cAMP-dependent protein kinase A; casein kinase; casein kinase (phosphorylating); cGMP-dependent protein kinase; CK-2; CKI; CKII; cyclic AMP-dependent protein kinase; cyclic AMP-dependent protein kinase A; cyclic monophosphate-dependent protein kinase; cyclic nucleotide-dependent protein kinase; cyclin-dependent kinase; cytidine 3',5'-cyclic monophosphate-responsive protein kinase; dsk1; glycogen synthase a kinase; glycogen synthase kinase; HIPK2; Hpr kinase; hydroxyalkyl-protein kinase; hydroxyalkyl-protein kinase; M phase-specific cdc2 kinase; mitogen-activated S6 kinase; p82 kinase; phosphorylase b kinase kinase; PKA; protein glutamyl kinase; protein kinase (phosphorylating); protein kinase A; protein kinase CK2; protein kinase p58; protein phosphokinase; protein serine kinase; protein serine-threonine kinase; protein-aspartyl kinase; protein-cysteine kinase; protein-serine kinase; Prp4 protein kinase; Raf kinase; Raf-1; ribosomal protein S6 kinase II; ribosomal S6 protein kinase; serine kinase; serine protein kinase; serine-specific protein kinase; serine(threonine) protein kinase; serine/threonine protein kinase; STK32; T-antigen kinase; threonine-specific protein kinase; twitchin kinase; type-2 casein kinase; betaIIPKC; epsilon PKC; Wee 1-like kinase; Wee-kinase; WEE1Hu
Class: Transferases > Transferring phosphorous-containing groups > Protein-serine/threonine kinases